Itpripl1: innate immunity interactions
Curated in InnateDB. Organism: Mus musculus.

- Stat4 interacts with Itpripl1 (transcriptional regulation; Itpripl1 dna). chromatin immunoprecipitation array, CD4-positive helper T cell, PMID 19710469